Organism: multiple species (generic pathway)

Steps (the source gives no order; links and order are inferred where one step's product is used by another):

1. Heterodimer association
Inputs: IL-1R {active} + TRAF6
Outputs: IL-6R/TRAF6 complex
Compartment: cytoplasm
Where:
  IL-1R: family of Homo sapiens IL1R1; Macaca mulatta IL1R1; Mus musculus Il1r1; Pan troglodytes IL1R1; Rattus norvegicus Il1r1
  TRAF6: family of Homo sapiens TRAF6; Macaca mulatta TRAF6; Mus musculus Traf6; Pan troglodytes TRAF6; Rattus norvegicus Traf6
  IL-6R/TRAF6 complex = complex of TRAF6 {active}, IL-1R {active}
Followed by: step 2, step 3

2. State transition
Inputs: TAB1
Outputs: TAB1 {active}
Compartment: cytoplasm
Enzyme or catalyst: IL-6R/TRAF6 complex
Where:
  TAB1: family of Homo sapiens TAB1; Canis lupus familiaris TAB1; Macaca mulatta TAB1; Mus musculus Tab1; Pan troglodytes TAB1; Rattus norvegicus Tab1
Followed by: step 4, step 15

3. State transition
Inputs: TAB2
Outputs: TAB2 {active}
Compartment: cytoplasm
Enzyme or catalyst: IL-6R/TRAF6 complex
Where:
  TAB2: family of Homo sapiens TAB2; Bos taurus TAB2; Macaca mulatta TAB2; Monodelphis domestica TAB2; Mus musculus Tab2; Pan troglodytes TAB2; Rattus norvegicus Tab2
Followed by: step 4

4. State transition
Inputs: TAK1
Outputs: TAK1 {active}
Compartment: cytoplasm
Enzyme or catalyst: TAB1 {active} | TAB2 {active}
Where:
  TAK1: family of Homo sapiens MAP3K7; Bos taurus MAP3K7; Canis lupus familiaris MAP3K7; Macaca mulatta MAP3K7; Monodelphis domestica MAP3K7; Mus musculus Map3k7; Pan troglodytes MAP3K7; Rattus norvegicus Map3k7
Followed by: step 6, step 5

5. State transition
Inputs: MKK3
Outputs: MKK3 {active}
Compartment: cytoplasm
Enzyme or catalyst: ASK1 | TAK1 {active}
Where:
  MKK3: family of Ornithorhynchus anatinus MAP2K3
  ASK1: family of Homo sapiens MAP3K5; Bos taurus MAP3K5; Macaca mulatta MAP3K5; Mus musculus Map3k5; Pan troglodytes MAP3K5
Followed by: step 7, step 15, step 18

6. State transition
Inputs: MKK6
Outputs: MKK6 {active}
Compartment: cytoplasm
Enzyme or catalyst: ASK1 | TAK1 {active}
Where:
  MKK6: family of Homo sapiens MAP2K6; Bos taurus MAP2K6; Canis lupus familiaris MAP2K6; Macaca mulatta MAP2K6; Monodelphis domestica MAP2K6; Mus musculus Map2k6; Pan troglodytes MAP2K6; Rattus norvegicus Map2k6
Followed by: step 10, step 7

7. State transition
Inputs: p38delta
Outputs: p38delta {active}
Compartment: cytoplasm
Enzyme or catalyst: MKK3 {active} | MKK6 {active}
Where:
  p38delta: family of Homo sapiens MAPK13; Bos taurus MAPK13; Canis lupus familiaris MAPK13; Monodelphis domestica MAPK13; Mus musculus Mapk13; Pan troglodytes MAPK13; Rattus norvegicus Mapk13
Followed by: step 8, step 9

8. State transition
Inputs: p38delta {active}
Outputs: p38delta
Compartment: cytoplasm
Enzyme or catalyst: MKP1 | MKP5
Where:
  MKP1: family of Homo sapiens DUSP1; Bos taurus DUSP1; Mus musculus Dusp1; Pan troglodytes DUSP1; Rattus norvegicus Dusp1
  MKP5: family of Homo sapiens DUSP10; Bos taurus DUSP10; Canis lupus familiaris DUSP10; Macaca mulatta DUSP10; Monodelphis domestica DUSP10; Mus musculus Dusp10; Ornithorhynchus anatinus DUSP10; Rattus norvegicus Dusp10
Followed by: step 7

9. State transition
Inputs: eEF2K
Outputs: eEF2K {active}
Compartment: cytoplasm
Enzyme or catalyst: p38delta {active}
Where:
  eEF2K: family of Homo sapiens EEF2K; Bos taurus EEF2K; Caenorhabditis elegans efk-1; Canis lupus familiaris EEF2K; Macaca mulatta EEF2K; Mus musculus Eef2k; Pan troglodytes EEF2K; Rattus norvegicus Eef2k

10. State transition
Inputs: p38gamma
Outputs: p38gamma {active}
Compartment: cytoplasm
Enzyme or catalyst: MKK6 {active}
Where:
  p38gamma: family of Homo sapiens MAPK12; Canis lupus familiaris MAPK12; Danio rerio mapk12a; Macaca mulatta MAPK12; Mus musculus Mapk12; Rattus norvegicus Mapk12
Followed by: step 11

11. State transition
Inputs: p38gamma {active}
Outputs: p38gamma
Compartment: cytoplasm
Enzyme or catalyst: MKP5 | MKP1
Followed by: step 10

12. State transition
Inputs: MLK2
Outputs: MLK2 {active}
Compartment: cytoplasm
Enzyme or catalyst: Cdc42 | Rac
Where:
  MLK2: family of Homo sapiens MAP3K10; Mus musculus Map3k10; Pan troglodytes MAP3K10; Rattus norvegicus Map3k10
  Cdc42: family of Branchiostoma floridae LOC118430530; Danio rerio cdc42; Gallus gallus CDC42; Macaca mulatta CDC42
  Rac: family of Danio rerio rac3a, rac1b, rac3b; Gallus gallus RAC1; Mus musculus Rac2; Ornithorhynchus anatinus RAC2; Rattus norvegicus Rac2
Followed by: step 14

13. State transition
Inputs: MEKK4
Outputs: MEKK4 {active}
Compartment: cytoplasm
Enzyme or catalyst: Rac | Cdc42 | GADD45
Where:
  MEKK4: family of Homo sapiens MAP3K4; Bos taurus MAP3K4; Canis lupus familiaris MAP3K4; Macaca mulatta MAP3K4; Mus musculus Map3k4; Rattus norvegicus Map3k4
  GADD45: family of Homo sapiens GADD45A; Bos taurus GADD45A; Monodelphis domestica GADD45A; Mus musculus Gadd45a; Pan troglodytes GADD45A
Followed by: step 14

14. State transition
Inputs: MKK4
Outputs: MKK4 {active}
Compartment: cytoplasm
Enzyme or catalyst: MEKK4 {active} | MLK2 {active} | ASK1
Where:
  MKK4: family of Homo sapiens MAP2K4; Macaca mulatta MAP2K4; Mus musculus Map2k4; Pan troglodytes MAP2K4
Followed by: step 15, step 18

15. State transition
Inputs: p38alpha
Outputs: p38alpha {active}
Compartment: cytoplasm
Enzyme or catalyst: MKK4 {active} | TAB1 {active} | MKK3 {active}
Where:
  p38alpha: family of Homo sapiens MAPK14; Bos taurus MAPK14; Canis lupus familiaris MAPK14; Danio rerio mapk14b; Macaca mulatta MAPK14; Monodelphis domestica MAPK14; Mus musculus Mapk14; Pan troglodytes MAPK14; Rattus norvegicus Mapk14
Followed by: step 20, step 21, step 17, step 16

16. State transition
Inputs: p38alpha {active}
Outputs: p38alpha
Compartment: cytoplasm
Enzyme or catalyst: MKP1 | MKP5
Followed by: step 15

17. Transport
Inputs: p38alpha {active} [cytoplasm]
Outputs: p38alpha {active} [nucleus]
Followed by: step 32, step 33, step 23, step 24, step 34, step 27, step 28

18. State transition
Inputs: p38beta
Outputs: p38beta {active}
Compartment: cytoplasm
Enzyme or catalyst: MKK4 {active} | MKK3 {active}
Where:
  p38beta: family of Homo sapiens MAPK11; Bos taurus MAPK11; Macaca mulatta MAPK11; Mus musculus Mapk11; Rattus norvegicus Mapk11
Followed by: step 32, step 33, step 20, step 21, step 23, step 19, step 24, step 34, step 27, step 28

19. State transition
Inputs: p38beta {active}
Outputs: p38beta
Compartment: cytoplasm
Enzyme or catalyst: MKP5 | MKP1
Followed by: step 18

20. State transition
Inputs: MNK1
Outputs: MNK1 {active}
Compartment: cytoplasm
Enzyme or catalyst: p38alpha {active} | p38beta {active}
Where:
  MNK1: family of Homo sapiens MKNK1; Bos taurus MKNK1; Macaca mulatta MKNK1; Mus musculus Mknk1; Rattus norvegicus Mknk1
Followed by: step 22

21. State transition
Inputs: MNK2
Outputs: MNK2 {active}
Compartment: cytoplasm
Enzyme or catalyst: p38beta {active} | p38alpha {active}
Where:
  MNK2: family of Homo sapiens MKNK2; Macaca mulatta MKNK2; Mus musculus Mknk2; Rattus norvegicus Mknk2
Followed by: step 22

22. State transition
Inputs: eIF4E
Outputs: eIF4E {active}
Compartment: cytoplasm
Enzyme or catalyst: MNK2 {active} | MNK1 {active}
Where:
  eIF4E: family of Homo sapiens EIF4E; Mus musculus Eif4e; Rattus norvegicus Eif4e; Xenopus tropicalis eif4e

23. State transition
Inputs: MAPKAP-K3
Outputs: MAPKAP-K3 {active}
Compartment: nucleus
Enzyme or catalyst: p38alpha {active} | p38beta {active} [cytoplasm]
Where:
  MAPKAP-K3: family of Homo sapiens MAPKAPK3; Bos taurus MAPKAPK3; Mus musculus Mapkapk3; Pan troglodytes MAPKAPK3; Rattus norvegicus Mapkapk3
Followed by: step 25, step 26

24. State transition
Inputs: MAPKAP-K2
Outputs: MAPKAP-K2 {active}
Compartment: nucleus
Enzyme or catalyst: p38beta {active} [cytoplasm] | p38alpha {active}
Where:
  MAPKAP-K2: family of Homo sapiens MAPKAPK2; Bos taurus MAPKAPK2; Macaca mulatta MAPKAPK2; Mus musculus Mapkapk2; Pan troglodytes MAPKAPK2
Followed by: step 25, step 26

25. State transition
Inputs: HSP27
Outputs: HSP27 {active}
Compartment: cytoplasm
Enzyme or catalyst: MAPKAP-K2 {active} [nucleus] | MAPKAP-K3 {active} [nucleus]
Where:
  HSP27: family of Homo sapiens HSPB1; Canis lupus familiaris HSPB1; Macaca mulatta HSPB1; Mus musculus Hspb1; Pan troglodytes HSPB1; Rattus norvegicus Hspb1

26. State transition
Inputs: SRF
Outputs: SRF {active}
Compartment: nucleus
Enzyme or catalyst: MAPKAP-K3 {active} | MAPKAP-K2 {active}
Where:
  SRF: family of Homo sapiens SRF; Bos taurus SRF; Canis lupus familiaris SRF; Macaca mulatta SRF; Monodelphis domestica F7FP88; Mus musculus Srf; Pan troglodytes SRF; Rattus norvegicus Srf

27. State transition
Inputs: MSK1
Outputs: MSK1 {active}
Compartment: nucleus
Enzyme or catalyst: p38alpha {active} | p38beta {active} [cytoplasm]
Where:
  MSK1: family of Homo sapiens RPS6KA5; Bos taurus RPS6KA5; Gallus gallus RPS6KA5; Macaca mulatta RPS6KA5; Mus musculus Rps6ka5; Pan troglodytes RPS6KA5; Rattus norvegicus Rps6ka5
Followed by: step 29, step 30, step 31

28. State transition
Inputs: MSK2
Outputs: MSK2 {active}
Compartment: nucleus
Enzyme or catalyst: p38beta {active} [cytoplasm] | p38alpha {active}
Where:
  MSK2: family of Homo sapiens RPS6KA4; Bos taurus RPS6KA4; Macaca mulatta RPS6KA4; Mus musculus Rps6ka4; Pan troglodytes RPS6KA4; Rattus norvegicus Rps6ka4
Followed by: step 29, step 30, step 31

29. State transition
Inputs: ATF1
Outputs: ATF1 {active}
Compartment: nucleus
Enzyme or catalyst: MSK1 {active} | MSK2 {active}
Where:
  ATF1: family of Homo sapiens ATF1; Bos taurus ATF1; Macaca mulatta ATF1; Monodelphis domestica F7BRQ2; Mus musculus Atf1; Pan troglodytes ATF1

30. State transition
Inputs: CREB
Outputs: CREB {active}
Compartment: nucleus
Enzyme or catalyst: MSK2 {active} | MSK1 {active}
Where:
  CREB: family of Bos taurus CREB1; Gallus gallus RCJMB04_15e18; Monodelphis domestica CREB1

31. State transition
Inputs: 4EBP1
Outputs: 4EBP1 {active}
Compartment: cytoplasm
Enzyme or catalyst: MSK2 {active} [nucleus] | MSK1 {active} [nucleus]

32. State transition
Inputs: MEF
Outputs: MEF {active}
Compartment: nucleus
Enzyme or catalyst: p38alpha {active} | p38beta {active} [cytoplasm]
Where:
  MEF: family of Homo sapiens MEF2C, MEF2B, MEF2D; Bos taurus MEF2A, MEF2D; Canis lupus familiaris MEF2C; Drosophila melanogaster Mef2; Macaca mulatta MEF2A, MEF2C, MEF2D; Monodelphis domestica MEF2C; Mus musculus Mef2c, Borcs8, Mef2d, Mef2a; Ornithorhynchus anatinus MEF2C; Pan troglodytes MEF2C, MEF2D, MEF2A; Rattus norvegicus Mef2d, Mef2b

33. State transition
Inputs: CHOP10
Outputs: CHOP10 {active}
Compartment: nucleus
Enzyme or catalyst: p38alpha {active} | p38beta {active} [cytoplasm]

34. State transition
Inputs: ELK
Outputs: ELK {active}
Compartment: nucleus
Enzyme or catalyst: p38beta {active} [cytoplasm] | p38alpha {active}
Where:
  ELK: family of Homo sapiens ELK1; Mus musculus Elk1; Rattus norvegicus Elk1

Genes (32): ATF1, DUSP1, DUSP10, EEF2K, EIF4E, ELK1, GADD45A, HSPB1, IL1R1, MAP2K4, MAP2K6, MAP3K10, MAP3K4, MAP3K5, MAP3K7, MAPK11, MAPK12, MAPK13, MAPK14, MAPKAPK2, MAPKAPK3, MEF2B, MEF2C, MEF2D, MKNK1, MKNK2, RPS6KA4, RPS6KA5, SRF, TAB1, TAB2, TRAF6

Pathway: p38 MAPK pathway
PANTHER Pathway P05918

p38 is a mitogen-activated protein kinase (MAPK) regulated by stress and cytokines. There are four p38 genes: a, b, g, and d.
Medline=12471242
Medline=12554854
PMID: 12471242
PMID: 12554854